Azithromycin Treatment Alters Gene Expression in Inflammatory, Lipid Metabolism, and Cell Cycle Pathways in Well-Differentiated Human Airway Epithelia
Azithromycin Treatment Alters Gene Expression in Inflammatory, Lipid Metabolism, and Cell Cycle Pathways in Well-Differentiated Human Airway Epithelia. Carla Maria P. Ribeiro, et al. PLoS One. 2009;4(6):e5806. PMC2688381, F4

A: The cholesterol biosynthetic pathway and the fold-changes induced for each of the enzymes within the pathway are indicated. Data are expressed as fold changes in gene expression values from 24 hr AZT vs. 24 hr PBS (left numbers), 24 hr SMM vs. 24 hr PBS (center numbers) and 72 hr AZT (+addition of mucosal SMM during the last 24 hr) vs. 24 hr PBS (right numbers). Both SMM and AZT increased the enzymes involved in the cholesterol biosynthetic pathway, and their effect appears to be additive. B and C: Ingenuity Pathways Analysis™ was used to generate two top significant networks for genes regulated by AZT 24 hr vs. PBS 24 hr. The top two networks are shown. The analysis settings were as follows: only direct relationships were considered, endogenous chemicals were excluded, and only relationships where data sources = Argonaute 2 or Ingenuity curated findings were considered. The network depicted in B was labeled “Lipid Metabolism, Small Molecule Biochemistry, Nucleic Acid Metabolism” and had a score = 47. The network depicted in C was labeled “Cancer, Cell Cycle, Reproductive System Disease” and had a score = 44. Red indicates up-regulation. Green indicates down-regulation.

Text mining of the figure suggests these Homo sapiens genes: FADS2, ACACA, STARD4, ACSS2, EBP, ALDOC
